Regulon: T-box(Ser) regulon
Species: Streptococcus gallolyticus UCN34
Database: RegPrecise 3
Biological process: Amino acid metabolism
Effector: Ser-tRNA
Regulator family: RF00230
Regulog: T-box(Ser) - Streptococcaceae
Regulator type: RNA regulatory element
Size: 1 genes in 1 operons
Method: comparative genomics reconstruction; positions are relative to the first gene's start codon

Regulated operons:
Operon serS
  Element: ATAAAGAGTACGGAT... at -240 (score 67.6)
  serS (GALLO_0346): Seryl-tRNA synthetase (EC 6.1.1.11)
